# Relaxin receptor 1 (gene RXFP1, UniProt Q9HBX9, HMDBP02401, locus 4q32.1); also called Leucine-rich repeat-containing G-protein coupled receptor 7, Relaxin family peptide receptor 1

Organism: Homo sapiens
Location: Cell membrane; Multi-pass membrane protein
General function: Involved in G-protein coupled receptor protein signaling pathway
Specific function: Receptor for relaxins. The activity of this receptor is mediated by G proteins leading to stimulation of adenylate cyclase and an increase of cAMP. Binding of the ligand may also activate a tyrosine kinase pathway that inhibits the activity of a phosphodiesterase that degrades cAMP
Domains: 7tm_1 (PF00001), Ldl_recept_a (PF00057), LRR_1 (PF00560)

## Associated metabolites
Cyclic AMP

## Gene Ontology
Component: membrane part; intrinsic to membrane; integral to membrane; membrane; cell part
Function: g-protein coupled receptor activity; transmembrane receptor activity; receptor activity; protein binding; binding; signal transducer activity; molecular transducer activity
Process: regulation of biological process; biological regulation; regulation of cellular process; signal transduction; g-protein coupled receptor protein signaling pathway; cell surface receptor linked signaling pathway; signaling pathway; signaling

## References
PMID 14702039, PMID 15489334, PMID 10935549, PMID 16051677, PMID 11517286, PMID 12506116, PMID 17148455